Reaction: cucurbitadienol + 2 Reduced flavin + 2 O2 = 2 Flavin + 11-oxocucurbitadienol + 3 H2O
Not balanced or not checked.
Compounds:
- cucurbitadienol (MNXM5105; chebi:62456), C30H50O, charge 0, SMILES CC(C)=CCC[C@@H](C)[C@H]1CC[C@@]2(C)[C@@H]3CC=C4[C@@H](CC[C@H](O)C4(C)C)[C@]3(C)CC[C@]12C
- Reduced flavin (MNXM728242; seedM:cpd21035), C12H11N4O2*, charge 0, SMILES [*]N1C2=CC(C)=C(C)C=C2NC2C(=O)NC(=O)N=C21
- O2 (MNXM735438; chebi:15379), O2, charge 0, SMILES O=O
- Flavin (MNXM729101; seedM:cpd11630), C12H9N4O2*, charge 0, SMILES [*]N1C2=CC(C)=C(C)C=C2N=C2C(=O)NC(=O)N=C21
- 11-oxocucurbitadienol (MNXM745667; chebi:138973), C30H48O2, charge 0, SMILES CC(C)=CCC[C@@H](C)[C@H]1CC[C@@]2(C)[C@@H]3CC=C4[C@@H](CC[C@H](O)C4(C)C)[C@]3(C)C(=O)C[C@]12C
- H2O (WATER; mnx:WATER), H2O, charge 0, SMILES [H]O[H]

The same reaction in each source database:
- ModelSEED: 2 O2 + 2 Reduced flavin + Cucurbitadienol = 3 H2O + 2 H+ + 2 Flavin + 11-oxocucurbitadienol

Names: cucurbitadienol 11-hydroxylase
EC numbers: 1.14.14.71 (cucurbitadienol 11-hydroxylase)
Source identifiers: ModelSEED rxn46256
MetaNetX MNXR186769
